MNXR155330: Coprostanol ABC bile acid transporter

Reaction: coprostanol [side 1] + H(+) [side 2] + ADP [side 2] + phosphate [side 2] = coprostanol [side 2] + ATP [side 2] + H2O [side 2]
Mass and charge balanced. Transport between compartments.
Compounds:
- coprostanol (MNXM1092729; chebi:89519), C27H48O, charge 0, SMILES CC(C)CCC[C@@H](C)[C@H]1CC[C@H]2[C@@H]3CC[C@@H]4C[C@@H](O)CC[C@]4(C)[C@H]3CC[C@]12C
- H(+) (MNXM1; mnx:PROTON), H, charge 1, SMILES [H+]
- ADP (MNXM40333; chebi:456216), C10H12N5O10P2, charge -3, SMILES NC1=NC=NC2=C1N=CN2[C@@H]1O[C@H](COP(=O)([O-])OP(=O)([O-])[O-])[C@@H](O)[C@H]1O
- phosphate (MNXM9; chebi:43474), HO4P, charge -2, SMILES [H]OP(=O)([O-])[O-]
- ATP (MNXM3; chebi:30616), C10H12N5O13P3, charge -4, SMILES NC1=NC=NC2=C1N=CN2[C@@H]1O[C@H](COP(=O)([O-])OP(=O)([O-])OP(=O)([O-])[O-])[C@@H](O)[C@H]1O
- H2O (WATER; mnx:WATER), H2O, charge 0, SMILES [H]O[H]

The same reaction in each source database:
- BiGG COPROSTabc (Coprostanol ABC bile acid transporter): ADP C10H12N5O10P2 [cytosol] + H+ [cytosol] + Phosphate [cytosol] + Coprostanol [extracellular] = ATP C10H12N5O13P3 [cytosol] + H2O H2O [cytosol] + Coprostanol [cytosol]
- VMH COPROSTabc: Water [cytosol] + ATP [cytosol] + Coprostanol [cytosol] => h [cytosol] + ADP [cytosol] + hydrogenphosphate [cytosol] + Coprostanol [extracellular]
